A compound

## Properties
* Formula: C26H32O8
* Exact mass: 472.2097
* Mol weight: 472.53

## Classification
* Phytochemical compounds > Terpenoids > Steroids > Bufanolide

The compound described above: Bryophyllin A
KEGG compound C08852

## Cross-references
* CAS: 105608-32-0
* PubChem: 11045
* KNApSAcK: C00003606
* NIKKAJI: J181.401J
